Organism: Brevibacillus brevis (strain 47 / JCM 6285 / NBRC 100599)

Sub-pathway: CoA from (R)-pantothenate
Step 1 of 5: Pantothenate kinase, gene coaA (BBR47_13100), UniProt C0Z7P4, EC 2.7.1.33
  (R)-pantothenate + ATP = (R)-4'-phosphopantothenate + ADP + H(+) [RHEA:16373]
  Location: Cytoplasm
  Evidence for the pathway: by sequence model
Step 1 of 5: Type III pantothenate kinase, gene coaX (BBR47_01340), UniProt C0ZHH0, EC 2.7.1.33
  (R)-pantothenate + ATP = (R)-4'-phosphopantothenate + ADP + H(+) [RHEA:16373]
  Cofactors: NH4(+), K(+)
  Location: Cytoplasm
  Evidence for the pathway: by sequence model

Pathway: coenzyme A biosynthesis (cofactor biosynthesis) in Brevibacillus brevis (strain 47 / JCM 6285 / NBRC 100599).
